MNXR195153: catechol oxidase

Reaction: catechol + O2 = Acceptor + 2 H2O
Not balanced or not checked.
EC numbers: 1.10.3.1 (catechol oxidase); 1.10.3.2 (laccase)

The same reaction in each source database:
- SABIO-RK 15767: O2 + Catechol = 2 H2O + Oxidized donor
